NSC624206
Drosophila melanogaster, Comparative Toxicogenomics Database, MeSH C573702

Effects on cell and tissue processes:
- NSC624206 results in increased positive regulation of mini excitatory postsynaptic potential, in Abdomen, Muscles, Neuromuscular Junction (PMID 32553709)
